MNXR153911: 3-Dehydrochenodeoxycholic acid transport via bicarbonate countertransport

Reaction: 3-Dehydrochenodeoxychollyc acid (MNXM1091750) [side 1] + hydrogencarbonate (MNXM1094693) [side 2] = 3-Dehydrochenodeoxychollyc acid (MNXM1091750) [side 2] + hydrogencarbonate (MNXM1094693) [side 1]
Mass and charge balanced. Transport between compartments.

The same reaction in each source database:
- BiGG 3DHCDCHOLt (3-Dehydrochenodeoxycholic acid transport via bicarbonate countertransport): Bicarbonate [extracellular] + 3-Dehydrochenodeoxychollyc acid; 7oxo-3alpha-hydroxy-5beta-cholan-24-oic acid [cytosol] = Bicarbonate [cytosol] + 3-Dehydrochenodeoxychollyc acid; 7oxo-3alpha-hydroxy-5beta-cholan-24-oic acid [extracellular]
